Pathway: malonyl-CoA biosynthesis
Organism: Carica papaya (Papaya)

Class: Lipid metabolism

Sub-pathway: malonyl-CoA from acetyl-CoA
Step 1 of 1: Acetyl-coenzyme A carboxylase carboxyl transferase subunit beta, chloroplastic, gene accD, UniProt B1A944, EC 2.1.3.15
  N(6)-carboxybiotinyl-L-lysyl-[protein] + acetyl-CoA = N(6)-biotinyl-L-lysyl-[protein] + malonyl-CoA [RHEA:54728]
  Cofactors: Zn(2+)
  Location: Plastid, chloroplast stroma
  Evidence for the pathway: by sequence model
